Causal activity model. Organism: Mus musculus.

1. activity of Errfi1 [PMID 20018910]
   occurs in: uterus [PMID 20018910]
   is causally upstream of or within response to estradiol [PMID 20018910]
2. activity of Errfi1 [PMID 20018910]
   occurs in: uterus [PMID 20018910]
   is causally upstream of or within response to progesterone [PMID 20018910]
3. activity of Errfi1 [PMID 20018910]
   occurs in: uterus [PMID 20018910]
   is causally upstream of or within gene expression [PMID 20018910]
4. activity of Errfi1 [PMID 20018910]
   is causally upstream of or within regulation of signaling receptor activity [PMID 20018910]
5. activity of Errfi1 [PMID 20018910]
   is causally upstream of or within embryo implantation [PMID 20018910]

Gene products: Errfi1

Model: Errfi1 mouse PMID:20018910